ETV1 (Homo sapiens): relations recorded in Comparative Toxicogenomics Database
Pathway Commons computed the links between genes from records about chemicals. Many just mean that two genes share a chemical or a treatment in the cited papers.

ETV1 has its expression controlled by NOG [PMID 27188386]; TGFB1 [PMID 30165855].
ETV1 has its state changed by AQP7 [PMID 11972053, 32406909]; AQP9 [PMID 11972053, 19341753, 32406909]; AS3MT [PMID 28537708, 32406909]; CTSL [PMID 23968587, 32406909]; GSTO1 [PMID 16930657, 32406909]; PNP [PMID 12928150, 19248796, 32406909]; SLCO1B1 [PMID 16479312, 32406909].
ETV1 is affected by (+)-catechin [PMID 24763279]; 17beta-estradiol [PMID 20660070, 30165855]; 17beta-hydroxy-5alpha-androstan-3-one [PMID 28757136]; 2,3,7,8-tetrachlorodibenzodioxine [PMID 22574217]; 8-Br-cAMP [PMID 20147733]; CGP 52608 [PMID 28238834]; N(alpha)-methyl-L-tryptophan [PMID 31054353]; S-(1,2-dichlorovinyl)-L-cysteine [PMID 35811015]; acrolein [PMID 32699268]; aflatoxin B1 [PMID 22100608, 27153756]; alpha-pinene [PMID 32699268]; antimycin A [PMID 33512557]; arsenite(3-) [PMID 32406909]; azoxystrobin [PMID 33512557]; benzo[a]pyrene [PMID 27901495]; bicalutamide [PMID 28757136]; bis(2-ethylhexyl) phthalate [PMID 31163220]; bisphenol A [PMID 25181051, 30816183, 32528016, 34947998, 36232920]; butanal [PMID 26079696]; cadmium sulfate [PMID 21783983]; carbamazepine [PMID 25979313]; deguelin [PMID 33512557]; dimethylarsinous acid [PMID 23876855]; dorsomorphin [PMID 27188386]; doxorubicin [PMID 29803840].
ETV1 is affected by entinostat [PMID 27188386]; gemcitabine [PMID 17039268]; geraniol [PMID 27683099]; lipopolysaccharide [PMID 35811015]; nickel atom [PMID 24768652, 25583101]; ochratoxin A [PMID 30559759]; ozone [PMID 32699268]; panobinostat [PMID 26272509, 27188386]; paracetamol [PMID 29067470, 33387578]; perfluorononanoic acid [PMID 32588087]; phenylmercury acetate [PMID 26272509, 27188386]; picoxystrobin [PMID 33512557]; potassium chromate [PMID 22714537]; progesterone [PMID 18070364, 20660070]; pyrimidifen [PMID 33512557]; silicon dioxide [PMID 25895662]; sodium arsenite [PMID 22714537]; sunitinib [PMID 31533062]; tebufenpyrad [PMID 33512557]; thifluzamide [PMID 33512557]; trichostatin A [PMID 24935251, 26272509, 27188386]; triclosan [PMID 30510588]; valproic acid [PMID 23179753, 24383497, 26272509, 27188386, 29154799]; volatile organic compound [PMID 32699268].
ETV1 is in a complex with G3BP1; RORA.